MNXR117088: acyl-lipid (9-3)-desaturase

Reaction: (6Z,9Z,12Z)-octadecatrienoyl-containing glycerolipid + 2 an oxidized b-type cytochrome + 2 H2O = 2 a reduced b-type cytochrome + O2 + Linoleoyl-[glycerolipid]
Not balanced or not checked.
Compounds:
- (6Z,9Z,12Z)-octadecatrienoyl-containing glycerolipid (MNXM11636; chebi:90081), C18H29O*, charge 0, SMILES [*]C(=O)CCCC/C=C\C/C=C\C/C=C\CCCCC
- an oxidized b-type cytochrome (MNXM726594; metacycM:Cytochromes-B-Oxidized), C34H30FeN4O4*, charge -1, SMILES [*][Fe-]123N4C5=CC6=[N+]1C(=CC1=C(C=C)C(C)=C(C=C7C(C)=C(CCC(=O)[O-])C(=[N+]72)C=C4C(CCC(=O)[O-])=C5C)N13)C(C)=C6C=C
- H2O (WATER; mnx:WATER), H2O, charge 0, SMILES [H]O[H]
- a reduced b-type cytochrome (MNXM726611; metacycM:Cytochromes-B-Reduced), C34H30FeN4O4*, charge -2, SMILES [*][Fe-2]123N4C5=CC6=[N+]1C(=CC1=C(C=C)C(C)=C(C=C7C(C)=C(CCC(=O)[O-])C(=[N+]72)C=C4C(CCC(=O)[O-])=C5C)N13)C(C)=C6C=C
- O2 (MNXM735438; chebi:15379), O2, charge 0, SMILES O=O
- Linoleoyl-[glycerolipid] (MNXM8846; keggC:C21529), C18H31O*, charge 0, SMILES [*]C(=O)CCCCCCC/C=C\C/C=C\CCCCC
EC numbers: 1.14.19.47 (acyl-lipid (9-3)-desaturase)

The same reaction in each source database:
- MetaCyc RXN-11680: a [glycerolipid]-linoleate + dioxygen + 2 a ferrocytochrome b5 + 2 H+ => a [glycerolipid]-gamma-linolenate + 2 a ferricytochrome b5 + 2 H2O
